CDK18
Organism: Homo sapiens
Identifier: Q07002
Protein name: Cyclin-dependent kinase 18

Regulation collected from pathway and interaction resources:
1. PRKACA (cAMP-dependent protein kinase catalytic subunit alpha) activates CDK18 [SIGNOR; PMID 28361970]
2. Phosphorylation at Ser14 by PRKACA [SIGNOR; PMID 28361970]
3. Binding partners, no direction known: KRT31 [HuRI, IntAct; PMID 25416956, 32296183]; YWHAE [HINT, IntAct; PMID 35271311, 36931259]; YWHAZ [HINT, IntAct; PMID 15161933, 33961781, 35271311, 36931259]

Intercellular roles and location: intracellular, receptor